FoxO family signaling
Source: NCI Pathway Interaction Database, through Pathway Commons. Organism: Homo sapiens.
Genes (48): AKT1, BCL2L11, BCL6, CAT, CCNB1, CDK2, CDKN1B, CHUK, CREBBP, CSNK1A1, CSNK1D, CSNK1E, CSNK1G1, CSNK1G2, CSNK1G3, CTNNB1, EP300, FASLG, FBXO32, FOXO1, FOXO3, FOXO4, FOXO6, G6PC1, GADD45A, IKBKB, KAT2B, MAPK10, MAPK8, MAPK9, MST1, PLK1, RAN, RBL2, SFN, SGK1, SIRT1, SKP2, SOD2, USP7, XPO1, YWHAB, YWHAE, YWHAG, YWHAH, YWHAQ, YWHAZ, ZFAND5
Small molecules (2): Ceramide; GTP
The pairs below are inferred automatically from reactions and complexes. Any citations are for those, not for the pair itself.

Relations between its molecules:
- Ceramide affects MAPK10, MAPK9 [PMID 8878481, 9362518, 10318845, 10748139, 11279271, 11389443 and 19 more]; MAPK8 [PMID 8702918, 8878481, 9362518, 10318845, 10748139, 10962008 and 21 more].
- GTP affects FOXO1 [PMID 11980723]; FOXO3 [PMID 11864996]; FOXO4 [PMID 11313479]; MAPK10 [PMID 8878481, 9362518, 10318845, 10748139, 11279271, 11389443 and 19 more]; MAPK8 [PMID 7600581, 7600582, 7652575, 8805275, 8878481, 8910292 and 43 more]; MAPK9 [PMID 8878481, 9362518, 10318845, 10748139, 11279271, 11389443 and 20 more]; SFN, YWHAB, YWHAE, YWHAG, YWHAH, YWHAQ, YWHAZ [PMID 7760835, 8601312, 10205168, 11313479, 11864996, 11980723 and 5 more].
- AKT1 changes the state of FOXO1 [PMID 10102273, 10358075, 10358076, 11030146, 11237865, 11311120 and 96 more]; FOXO3 [PMID 10102273, 10358075, 10910908, 10995739, 11154281, 11875118 and 90 more]; FOXO4 [PMID 10102273, 10217147, 10358075, 11313479, 11896584, 12857750 and 26 more]; FOXO6 [PMID 10102273, 10358075, 12857750, 15005655, 15987244, 16272144 and 5 more].
- Each of CREBBP, EP300 changes the state of FOXO1 [PMID 15220471].
- CSNK1A1 changes the state of SFN, YWHAB, YWHAE, YWHAG, YWHAH [PMID 11980723]; YWHAQ [PMID 9360956, 11980723, 16045749, 18669648, 18691976, 19369195 and 12 more]; YWHAZ [PMID 9360956, 11980723, 14613942, 15119949, 16045749, 18452278 and 12 more].
- Each of CSNK1D, CSNK1E, CSNK1G1, CSNK1G2, CSNK1G3 changes the state of SFN, YWHAB, YWHAE, YWHAG, YWHAH, YWHAQ, YWHAZ [PMID 11980723].
- KAT2B changes the state of FOXO3 [PMID 14976264].
- RAN changes the state of FOXO1 [PMID 11980723]; FOXO3 [PMID 11864996]; SFN, YWHAB, YWHAE, YWHAG, YWHAH, YWHAQ, YWHAZ [PMID 11313479, 11864996, 11980723].
- USP7 changes the state of FOXO4 [PMID 11923872, 12154352, 12563309, 15053880, 15916963, 16964248 and 4 more].
- XPO1 changes the state of FOXO1 [PMID 11980723]; FOXO3 [PMID 11864996]; SFN, YWHAB, YWHAE, YWHAG, YWHAH, YWHAQ, YWHAZ [PMID 11313479, 11864996, 11980723, 18573912, 19435523, 19940019].
- AKT1 controls phosphorylation of FOXO1 [PMID 10102273, 10358075, 10358076, 11030146, 11237865, 11311120 and 94 more]; FOXO3 [PMID 10102273, 10358075, 10910908, 10995739, 11154281, 11875118 and 88 more]; FOXO4 [PMID 10102273, 10217147, 10358075, 11313479, 11896584, 12857750 and 25 more].
- CDK2 controls phosphorylation of FOXO1 [PMID 17038621, 18356527, 18408765, 18786403, 20061393, 20363803 and 10 more].
- CDKN1B controls phosphorylation of FOXO1 [PMID 17038621].
- Each of CHUK, IKBKB controls phosphorylation of FOXO3 [PMID 15084260, 23691078, 35966593].
- CSNK1A1 controls phosphorylation of FOXO1 [PMID 11980723, 14664696, 20110348, 21983960].
- Each of CSNK1D, CSNK1E, CSNK1G1, CSNK1G2, CSNK1G3 controls phosphorylation of FOXO1 [PMID 11980723].
- MAPK10 controls phosphorylation of FOXO4 [PMID 15538382].
- MAPK8 controls phosphorylation of FOXO4 [PMID 11689711, 15538382, 20959475, 21552520, 21983960, 23186163 and 2 more].
- MAPK9 controls phosphorylation of FOXO4 [PMID 11689711, 15538382, 20959475, 21983960, 23749302].
- MST1 controls phosphorylation of FOXO3 [PMID 16751106].
- Each of RAN, XPO1 controls phosphorylation of FOXO4 [PMID 11313479].
- SGK1 controls phosphorylation of FOXO3 [PMID 10102273, 11154281, 26376801].
- Each of CHUK, IKBKB controls transport of FOXO3 [PMID 15084260].
- RAN controls transport of FOXO1 [PMID 11980723]; FOXO3 [PMID 11864996]; FOXO4 [PMID 11313479]; SFN, YWHAB, YWHAE, YWHAG, YWHAH, YWHAQ, YWHAZ [PMID 11313479, 11864996, 11980723].
- SGK1 controls transport of FOXO3 [PMID 11154281].
- XPO1 controls transport of FOXO1 [PMID 11980723]; FOXO3 [PMID 11864996]; FOXO4 [PMID 11313479]; SFN, YWHAB, YWHAE, YWHAG, YWHAH, YWHAQ, YWHAZ [PMID 11313479, 11864996, 11980723, 18573912, 19435523, 19940019].
- CTNNB1 controls expression of CDKN1B [PMID 10783894, 15905404].
- FOXO1 controls expression of CDKN1B [PMID 10783894, 11094066, 14981546, 15220471, 15905404, 16266983 and 6 more]; G6PC1 [PMID 10960473, 11779849, 12754525, 16840535, 21940782]; SOD2 [PMID 12239572, 15220471, 16038020, 16709600, 19648934, 21536589 and 3 more].
- FOXO3 controls expression of BCL2L11 [PMID 11050388, 12637528, 12913110, 14976264, 14981546, 15824087 and 14 more]; BCL6 [PMID 11777915, 15509806, 15577913, 16249378, 16943287, 19549844]; CAT [PMID 11884717, 24167160, 25007762, 26052839, 26523980, 26700816 and 3 more]; CCNB1, PLK1 [PMID 11607034]; CDKN1B [PMID 10783894, 11094066, 11313917, 14976264, 14981546, 15905404 and 9 more]; FASLG [PMID 8668165, 10102273, 11463377, 14576824, 14701673, 14976264 and 7 more]; FBXO32 [PMID 15109499, 15125842, 15531760, 20921137, 21389279, 22094330]; GADD45A [PMID 11964479, 14976264, 15186775, 19648934]; RBL2 [PMID 11884591, 16493026]; SOD2 [PMID 12239572, 16038020, 19648934, 21536589, 21705328, 24040102 and 5 more].
- FOXO4 controls expression of BCL6 [PMID 11777915, 15509806, 15577913, 16249378, 16943287, 19549844]; CDKN1B [PMID 10783894, 11094066, 14981546, 15905404, 16266983, 18787071 and 5 more]; GADD45A [PMID 12048180, 14976264, 15186775, 19648934]; RBL2 [PMID 11884591, 16493026]; SOD2 [PMID 12239572, 15538382, 16038020, 19648934, 21536589, 24040102 and 2 more]; ZFAND5 [PMID 16424905].
- SIRT1 controls expression of BCL2L11 [PMID 11050388, 14976264, 16751106, 25472572]; CDKN1B [PMID 14976264, 15220471]; FASLG [PMID 10102273, 14976264]; GADD45A [PMID 11964479, 14976264]; SOD2 [PMID 15220471, 24557422, 25472572, 31077331].
- Found in complexes with one another: CTNNB1, FOXO1.
- Found in complexes with one another: FOXO1, SFN.
- Found in complexes with one another: FOXO1, SIRT1 [PMID 15692560].
- Found in complexes with one another: FOXO1, SKP2.
- Found in complexes with one another: FOXO1, YWHAB.
- Found in complexes with one another: FOXO1, YWHAE.
- Found in complexes with one another: FOXO1, YWHAG.
- Found in complexes with one another: FOXO1, YWHAH.
- Found in complexes with one another: FOXO1, YWHAQ.
- Found in complexes with one another: FOXO1, YWHAZ.
- Found in complexes with one another: CTNNB1, FOXO3.
- Found in complexes with one another: FOXO3, SFN.
- Found in complexes with one another: FOXO3, SIRT1 [PMID 14976264].
- Found in complexes with one another: FOXO3, YWHAB.
- Found in complexes with one another: FOXO3, YWHAE.
- Found in complexes with one another: FOXO3, YWHAG.
- Found in complexes with one another: FOXO3, YWHAH.
- Found in complexes with one another: FOXO3, YWHAQ.
- Found in complexes with one another: FOXO3, YWHAZ [PMID 10102273, 11864996, 14681455, 21621563].
- Found in complexes with one another: CTNNB1, FOXO4.
- Found in complexes with one another: FOXO4, SFN.
- Found in complexes with one another: FOXO4, YWHAB.
- Found in complexes with one another: FOXO4, YWHAE.
- Found in complexes with one another: FOXO4, YWHAG.
- Found in complexes with one another: FOXO4, YWHAH.
- Found in complexes with one another: FOXO4, YWHAQ.
- Found in complexes with one another: FOXO4, YWHAZ.
- Found in complexes with one another: RAN, XPO1 [PMID 10209022, 10786834].